MNXR198307: D-Galactarate exchange

Reaction: galactarate (MNXM1107694) [side 1] = galactarate (MNXM1107694) [side 2]
Mass and charge balanced. Transport between compartments.

The same reaction in each source database:
- BiGG EX_galct__D_e (D-Galactarate exchange): D-Galactarate [model boundary] = D-Galactarate [extracellular]
- BiGG EX_galctr__D_e (D Galactarate exchange): D Galactarate C6H8O8 [model boundary] = D Galactarate C6H8O8 [extracellular]
- BiGG GALCT_D_Et (D-Galactarate transport (transport mechanism unknown - evidence from biolog data)): D-Galactarate [cytosol] = D-Galactarate [extracellular]
- BiGG GALCTtex (D-galactarte transport via diffusion (extracellular to periplasm)): D-Galactarate [periplasm] = D-Galactarate [extracellular]
- ModelSEED rxn08581 (D-galactarte transport via diffusion (extracellular to periplasm); D-galactarte transport via diffusion; GALCTtex; TRANS-RXN0-203.cp; Transport of D-galactarate; transport of d-galactarate (passive)): D-Mucic acid [inside] = D-Mucic acid [outside]
- ModelSEED rxn12441 (transport of d-galactarate [extraorganism-cytosol](passive); D-galactarte transport via diffusion; TRANS-RXN0-203.cp; TRANS-RXNIM-5876; Transport of D-galactarate; transport of d-galactarate (passive)): D-Mucic acid [outside] = D-Mucic acid [inside]
- ModelSEED rxn29110 (TRANS-RXN0-203.cp; D-galactarte transport via diffusion; Transport of D-galactarate; transport of d-galactarate (passive)): D-Mucic acid [outside] = D-Mucic acid [inside]
